A drug

Properties:
* Formula: C24H29N7O2
* Exact mass: 447.2383
* Mol weight: 447.53

Efficacy:
* Antineoplastic, Cyclin-dependent kinase (CDK) inhibitor

Diseases:
* Breast cancer (HR positive, HER2 negative)

Targets:
* CDK4/6

Pathways of the targets:
* Cell cycle (hsa04110)
* PI3K-Akt signaling pathway (hsa04151)
* Pathways in cancer (hsa05200)
* Breast cancer (hsa05224)

Networks:
* Breast cancer (nt06270)

Class:
* Antineoplastic
* DG03138  CDK inhibitor

Name of this drug: Palbociclib (JAN/USAN)
KEGG drug D10372
Also called: Ibrance (TN)

Classification:
* Anatomical Therapeutic Chemical (ATC) classification > L ANTINEOPLASTIC AND IMMUNOMODULATING AGENTS > L01 ANTINEOPLASTIC AGENTS > L01E PROTEIN KINASE INHIBITORS > L01EF Cyclin-dependent kinase (CDK) inhibitors > L01EF01 Palbociclib
* USP drug classification > Antineoplastics > Molecular Target Inhibitors > Palbociclib
* Therapeutic category of drugs in Japan > 4  Agents affecting cellular function > 42  Antineoplastics > 429  Miscellaneous > 4291  Other Antitumors
* Drug groups > Antineoplastic > DG03138  CDK inhibitor > DG01831  Palbociclib
* Drug classes > Antineoplastic > DG03138  CDK inhibitor
* Target-based classification of drugs > Protein kinases > Serine/threonine kinases > CMGC group > CDK4/6
* New drug approvals in the USA [br08319.html] > New molecular entities and new therapeutic biological products
* New drug approvals in Europe [br08329.html] > European public assessment reports (EPAR) authorised medicine
* New drug approvals in Japan [br08318.html] > Drugs with new active ingredients
* New drug approvals in the USA, Europe and Japan [br08328.html] > Approval dates by FDA, EMA and PMDA
* Pharmacogenomic biomarkers [br08341.html] > Somatic variations in targeted cancer therapies

Comment:
* Therapeutic category: 4291
* ATC code: L01EF01
* Chemical structure group: DG01831
* Product (DG01831): D10372<JP/US>

Cross-references:
* CAS: 571190-30-2
* PubChem: 172232465
* ChEBI: 85993
* PDB-CCD: LQQ[PDBj]
